Pathway figure: Identification of the Major Effector StSROs in Potato: A Potential StWRKY-SRO6 Regulatory Pathway Enhances Plant Tolerance to Cadmium Stress
Paper: Identification of the Major Effector StSROs in Potato: A Potential StWRKY-SRO6 Regulatory Pathway Enhances Plant Tolerance to Cadmium Stress. Yeqing He, et al. Int J Mol Sci. 2022 Nov;23(22):14318. PMC9698690, F1

Caption: Chromosome location and basic information analysis of StSRO family members. Different colors represent different chromosomes. Chromosome numbers are shown at the top; StSROs were labeled on the left and right sides of the chromosome. The scale on the left shows chromosome length (in Mbp). The table on the right of chromosome shows StSRO family information and subcellular localization analysis.
